Alterations of bile acids involved in the synthesis pathway in HD
Diagnostic Potential of Alternations of Bile Acid Profiles in the Plasma of Patients with Huntington’s Disease. Ping-I Chiang, et al. Metabolites. 2024 Jul;14(7). PMC11278952, F3

Schematic representation of the alterations of bile acids involved in the synthesis pathway in HD. Primary bile acids are converted to secondary bile acids by the gut microbiome. 24(S)-hydroxycholesterol from the brain mainly involves the alternative pathway. GCDCA and GUDCA levels are elevated and iso-LCA decreased in Huntington’s disease patients (HD) (presymptomatic HD (preHD) + symptomatic HD (symHD), and the total of neurotoxic bile acids (GCA + GDCA + GCDCA) is higher in symHD compared to healthy controls (HC). Conversely, the sum of neuroprotective BAs (UDCA + GUDCA + TUDCA) is increased in preHD carriers compared to HC. Also, it is noted that decreased CYP46A1 and 24(S)-hydroxycholesterol levels in HD have been shown in previously published papers. Abbreviations: CA, cholic acid; CDCA, chenodeoxycholic acid; TCA, taurocholic acid; GCA, glycocholic acid; TCDCA, taurochenodeoxycholic acid; GCDCA, glycochenodeoxycholic acid; DCA, deoxycholic acid; LCA, lithocholic acid; UDCA, ursodeoxycholic acid; TDCA, taurodeoxycholic acid; GDCA, glycodeoxycholic acid; TUDCA, tauroursodeoxycholic acid; GUDCA, glycoursodeoxycholic acid; Iso-LCA, Isolithocholic acid

Possible Homo sapiens genes, matched automatically to the figure's text: CYP7A1, CYP27A1, CYP46A1, CYP8B1, CYP7B1, CYP39A1, GCA
